Relations of Homo sapiens 3-(4-hydroxyphenyl)pyruvate in Recon X, through Pathway Commons
These relations were computed from reaction records, so a cited paper may support only one of the underlying steps.

3-(4-hydroxyphenyl)pyruvate is produced from 2-oxoglutarate(2-) [PMID 1973834, 16602095, 16640556, 21153519]; L-tyrosine [PMID 1973834].
3-(4-hydroxyphenyl)pyruvate is used to produce 2-oxoglutarate(2-) [PMID 1973834, 16602095, 16640556, 21153519]; 3-(4-hydroxyphenyl)lactate [PMID 11583838, 12232327]; L-tyrosine [PMID 1973834]; homogentisate [PMID 5487549, 9728330, 10942115, 16602095, 16706549, 32750420 and 2 more].
3-(4-hydroxyphenyl)pyruvate reacts with L-glutamate(1-) [PMID 1973834, 16602095, 16640556, 21153519].